Curated chemical-gene interactions, Comparative Toxicogenomics Database
Organism: Bos taurus

The compound results in decreased expression of mRNA:
- PRKG1 (PMID 9366573)

Interactions in context:
- the compound inhibits the reaction [cobaltous chloride results in increased expression of GAPDH mRNA] (PMID 9486123)
- the compound inhibits the reaction [cobaltous chloride results in increased expression of GAPDH protein] (PMID 9486123)
- the compound inhibits the reaction [manganese chloride results in increased expression of GAPDH mRNA] (PMID 9486123)
- the compound inhibits the reaction [manganese chloride results in increased expression of GAPDH protein] (PMID 9486123)
- the compound inhibits the reaction [nickel chloride results in increased expression of GAPDH mRNA] (PMID 9486123)
- the compound inhibits the reaction [nickel chloride results in increased expression of GAPDH protein] (PMID 9486123)
- the compound inhibits the reaction [Oxygen deficiency results in increased expression of GAPDH mRNA] (PMID 9486123)
- the compound inhibits the reaction [Oxygen deficiency results in increased expression of GAPDH protein] (PMID 9486123)

Effects on cell and tissue processes:
- [the compound results in increased abundance of Nitric Oxide] which results in increased apoptotic DNA fragmentation, in Kidney Glomerulus, Endothelial Cells, Cells, Cultured (PMID 8982730)
- [the compound results in increased abundance of Nitric Oxide] which results in increased apoptotic process, in Kidney Glomerulus, Endothelial Cells, Cells, Cultured (PMID 8982730)
- the compound inhibits the reaction [cobaltous chloride results in increased positive regulation of cellular response to hypoxia], in Arteries, Endothelial Cells, Cells, Cultured (PMID 9486123)
- the compound inhibits the reaction [manganese chloride results in increased positive regulation of cellular response to hypoxia], in Arteries, Endothelial Cells, Cells, Cultured (PMID 9486123)
- the compound inhibits the reaction [nickel chloride results in increased positive regulation of cellular response to hypoxia], in Arteries, Endothelial Cells, Cells, Cultured (PMID 9486123)
- the compound inhibits the reaction [Oxygen deficiency results in increased positive regulation of cellular response to hypoxia], in Arteries, Endothelial Cells, Cells, Cultured (PMID 9486123)

Compound: Nitroprusside (MeSH D009599)
